Relations of Homo sapiens ZNF577 in Comparative Toxicogenomics Database, through Pathway Commons
This database curates links between chemicals and genes. Its gene-to-gene pairs are inferred by rule, often only because both genes are linked to the same chemical, so the cited papers may not show a direct effect.

ZNF577 is affected by CGP 52608 [PMID 28238834]; Resveratrol [PMID 23557933]; aflatoxin B1 [PMID 30157460]; arsenite(3-) [PMID 23974009]; benzo[a]pyrene [PMID 27901495]; cyclosporin A [PMID 20106945]; leflunomide [PMID 28988120]; sodium arsenite [PMID 22714537, 34032870].
ZNF577 is in a complex with RORA.